TF (transferrin)
Signalling relations curated in SPIKE. Organism: Homo sapiens.

- Upstream: ATM regulates (effect not stated) TF by phosphorylation
- Upstream: HIF-1 activates (+) TF by transcription regulation [Hirota 2002, PMID 14517667]
- Upstream: HIF1A/ARNT regulates (effect not stated) TF by transcription regulation [Rolfs 1997, PMID 9242677]
- Interacts with: GAST [PMID 19664057]; TUBB4A (Y2H) [PMID 17145710]; TUBB3 (IP) [PMID 16169070]; IGFBP6 (IP) [PMID 16713569]; SH3BP2 (IP) [PMID 16169070]; TFRC (Y2H) [PMID 17145710]